Methionine import ATP-binding protein MetN (gene METN, UniProt Q18C09, HMDBP13333)

Organism: Clostridioides difficile 630
EC: 7.4.2.11
Specific function: Part of the ABC transporter complex MetNIQ involved in methionine import. Responsible for energy coupling to the transport system.
Domains: ABC_tran (PF00005), NIL (PF09383)

Pathways:
ABC transporters (map02010)

Gene Ontology:
Cellular component: plasma membrane
Molecular function: ATP binding; ABC-type D-methionine transporter activity

References:
PMID 16804543